# O1a-O2a:*-C1y:C1y-C1y (part 1 of 3)
KEGG reaction class RC00049 (atom-type changes at the reaction centre, the different atoms and the matched atoms)

[Substrate-product pairs]
- D-Glucose / Cellobiose
- D-Glucose / Maltose
- D-Glucose / Lactose
- D-Glucose / alpha,alpha'-Trehalose 6-phosphate
- D-Glucose / alpha,alpha-Trehalose
- D-Glucose / Nigerose
- D-Glucose / Cellotetraose
- D-Glucose / Laminaribiose
- D-Glucose / Raucaffricine
- D-Glucose / Maltose 6'-phosphate
- D-Glucose / 3-alpha(S)-Strictosidine
- D-Glucose / Cholesteryl-beta-D-glucoside
- D-Glucose / 6-Phospho-beta-D-glucosyl-(1,4)-D-glucose
- D-Glucose / Protein alpha-D-glucosyl-1,2-beta-D-galactosyl-L-hydroxylysine
- D-Glucose / Celloheptaose
- D-Glucose / Cellohexaose
- D-Glucose / Cellopentaose
- D-Glucose / Cellotriose
- D-Glucose / Oleuropein
- D-Glucose / 2-alpha-D-Glucosyl-D-glucose
- D-Glucose / 4-O-beta-D-Mannopyranosyl-D-glucopyranose
- D-Glucose 6-phosphate / alpha,alpha'-Trehalose 6-phosphate
- D-Glucose 6-phosphate / Maltose 6'-phosphate
- D-Glucose 6-phosphate / 6-Phospho-beta-D-glucosyl-(1,4)-D-glucose
- D-Glucose 1-phosphate / alpha-Maltose 1-phosphate
- D-Galactose / Lactose
- D-Galactose / alpha-D-Galactosyl-(1->3)-1D-myo-inositol
- D-Galactose / Lactosylceramide
- D-Galactose / alpha-D-Galactosyl-(1->4)-beta-D-galactosyl-(1->4)-beta-D-glucosyl-(1<->1)-ceramide
- D-Galactose / D-Galactosyl-N-acetyl-D-galactosaminyl-(N-acetylneuraminyl)-D-galactosyl-D-glucosylceramide
- D-Galactose / Digalactosylceramide
- D-Galactose / GA1
- myo-Inositol / alpha-D-Galactosyl-(1->3)-1D-myo-inositol
- N-Acetyl-D-glucosamine / N-Acetyllactosamine
- N-Acetyl-D-glucosamine / Chitobiose
- N-Acetyl-D-glucosamine / Lacto-N-biose
- N-Acetyl-D-glucosamine / beta-D-Mannosyl-1,4-N-acetyl-D-glucosamine
- D-Mannose / beta-1,2-Mannobiose
- Cellobiose / beta-D-Glucose
- Cellobiose / Cellotriose
- Cholesterol / Cholesteryl-beta-D-glucoside
- D-Glucuronate / 3-D-Glucuronosyl-N2,6-disulfo-beta-D-glucosamine
- beta-D-Glucose / Lactose 6'-phosphate
- beta-D-Glucose / 3-Ketolactose
- Lactose / alpha-D-Glucose
- Lactose / beta-D-Galactose
- Lactose / Lacto-N-tetraose
- Isomaltose / alpha-Isomaltosyl-1,3-isomaltose
- alpha-D-Glucose / Starch
- alpha-D-Glucose / alpha,alpha-Trehalose
- D-Glucosamine / Chitosan
- D-Glucosamine / D-Glucosaminide
- D-Galacturonate / Pectate
- D-Galacturonate / Digalacturonate
- Sterol / Sterol 3-beta-D-glucoside
- Tobramycin / Nebramine
- (-)-Menthol / (-)-Menthyl O-beta-D-glucoside
- Pectate / Pectate
- Pectate / Digalacturonate
- Raffinose / Isolychnose
- L-Rhamnose / Dioscin
- L-Rhamnose / beta-D-Galactosyl-(1->4)-L-rhamnose
- L-Rhamnose / 3-O-alpha-D-Glucopyranosyl-L-rhamnopyranose
- Androsterone / Androsterone glucuronide
- Testosterone / Testosterone glucuronide
- N-Acetyllactosamine / alpha-D-Galactosyl-1,3-beta-D-galactosyl-1,4-N-acetyl-D-glucosamine
- alpha-D-Glucose 6-phosphate / alpha,alpha'-Trehalose 6-phosphate
- beta-D-Galactosyl-(1->4)-N-acetyl-beta-D-glucosaminyl-R / alpha-D-Galactosyl-1,3-beta-D-galactosyl-1,4-N-acetyl-D-glucosaminyl-R
- beta-D-Galactosyl-(1->4)-N-acetyl-beta-D-glucosaminyl-R / N-Acetyl-beta-D-glucosaminyl-1,3-beta-D-galactosyl-1,4-N-acetyl-D-glucosaminyl-R
- beta-D-Galactosyl-(1->4)-N-acetyl-beta-D-glucosaminyl-R / alpha-L-Fucosyl-(1->2)-beta-D-galactosyl-(1->4)-N-acetyl-beta-D-glucosaminyl-R
- Kanamycin B / Neamine
- Dephospho-CoA / 2'-(5-Triphosphoribosyl)-3'-dephospho-CoA
- L-Fucose / Methyl-2-alpha-L-fucopyranosyl-beta-D-galactoside
- alpha,alpha-Trehalose / 1-alpha-D-[(1->4)-alpha-D-Glucosyl](n-1)-alpha-D-glucopyranoside
- D-Galactose 6-phosphate / Lactose 6'-phosphate
- Streptidine 6-phosphate / O-(1->4)-alpha-L-Dihydrostreptosyl-streptidine 6-phosphate
- N-Acetyl-D-galactosamine / Globoside
- N-Acetyl-D-galactosamine / N-Acetyl-D-galactosaminyl-(N-acetylneuraminyl)-D-galactosyl-D-glucosylceramide
- N-Acetyl-D-galactosamine / N-Acetyl-D-galactosaminyl-N-acetyl-D-galactosaminyl-1,3-D-galactosyl-1,4-D-galactosyl-1,4-D-glucosylceramide
- N-Acetyl-D-galactosamine / GA2
- N-Acetyl-D-galactosamine / Gangliotriaosylceramide-II3 sulfate
- Glucosylceramide / Lactosylceramide
- 1-Phosphatidyl-D-myo-inositol / N-Acetyl-D-glucosaminylphosphatidylinositol
- 1-Phosphatidyl-D-myo-inositol / 2-O-(alpha-D-Mannosyl)-1-phosphatidyl-1D-myo-inositol
- Dihydrostreptomycin 6-phosphate / O-(1->4)-alpha-L-Dihydrostreptosyl-streptidine 6-phosphate
- N-Acetyl-D-glucosaminyldiphosphoundecaprenol / beta-D-Glucosyl-1,4-N-acetyl-D-glucosaminyldiphosphoundecaprenol
- N-Acetyl-D-glucosaminyldiphosphoundecaprenol / N-Acetyl-beta-D-mannosaminyl-1,4-N-acetyl-D-glucosaminyldiphosphoundecaprenol
- N-Acetyl-D-glucosaminyldiphosphoundecaprenol / N-Acetyl-beta-D-mannosaminuronosyl-(1->4)-N-acetyl-alpha-D-glucosaminyl-diphospho-ditrans,octacis-undecaprenol
- N-Acetyl-D-glucosaminyldiphosphoundecaprenol / beta-D-Gal-(1->3)-alpha-D-GlcNAc-diphospho-ditrans,octacis-undecaprenol
- N-Acetyl-D-glucosaminyldiphosphoundecaprenol / beta-D-Gal-(1->4)-alpha-D-GlcNAc-diphospho-ditrans,octacis-undecaprenol
- N-Acetyl-D-glucosaminyldiphosphoundecaprenol / beta-D-Glc-(1->3)-alpha-D-GlcNAc-diphospho-ditrans,octacis-undecaprenol
- Lactosylceramide / alpha-D-Galactosyl-(1->4)-beta-D-galactosyl-(1->4)-beta-D-glucosyl-(1<->1)-ceramide
- Lactosylceramide / N-Acetyl-beta-D-glucosaminyl-(1->3)-beta-D-galactosyl-(1->4)-beta-D-glucosyl-(1<->1)-ceramide
- Lactosylceramide / GA2
- N-Acetyl-beta-D-glucosaminyl-(1->3)-N-acetyl-D-galactosaminyl-R / N-Acetyl-alpha-D-galactosaminyl-polypeptide
- beta-D-Galactosyl-(1->4)-[alpha-L-fucosyl-(1->3)]-N-acetyl-D-glucosaminyl-R / C04657
- Neamine / 5''-Phosphoribostamycin
- Neamine / 3''-Deamino-3''-hydroxykanamycin B
- Vitexin / Vitexin 2''-O-beta-D-glucoside
- Vitexin / Vitexin 2''-O-beta-L-rhamnoside
- Morphine / Morphine-6-glucuronide
- Gibberellin A3 / Gibberellin 2-O-beta-D-glucoside
- Isovitexin / Isovitexin 2''-O-beta-D-glucoside
- Paromamine / Kanamycin C
- Paromamine / Gentamicin A2
- Paromamine / 5''-Phosphoribosylparomamine
- Ribostamycin / 2'''-N-Acetyl-6'''-deamino-6'''-hydroxyneomycin C
- Vomilenine / Raucaffricine
- Glucomannan / Glucomannan longer by one mannose unit
- Kanamycin A / 2'-Deamino-2'-hydroxyneamine
- Oleandomycin / L-Oleandrosyl-oleandolide
- Cellotetraose / Cellopentaose
- Cellotetraose / Cellotriose
- Glycyrrhetinate / Glycyrrhizinate
- Glycyrrhizinate / 1,2-beta-D-Glucuronosyl-D-glucuronate
- Demethylmacrocin / Demethyllactenocin
- 2-Deoxystreptamine / 2'-N-Acetylparomamine
- 2-Deoxystreptamine / 2'-Deamino-2'-hydroxyparomamine
- Galactosylceramide / Digalactosylceramide
- beta-D-Galactosyl-R / alpha-L-Fucosyl-1,2-beta-D-galactoside
- Queuosine in tRNA(Asp) / O-4''-alpha-D-Mannosylqueuosine in tRNA(Asp)
- Globoside / alpha-D-Galactosyl-(1->4)-beta-D-galactosyl-(1->4)-beta-D-glucosyl-(1<->1)-ceramide
- Globoside / N-Acetyl-D-galactosaminyl-N-acetyl-D-galactosaminyl-1,3-D-galactosyl-1,4-D-galactosyl-1,4-D-glucosylceramide
- Strictosidine aglycone / 3-alpha(S)-Strictosidine
- Lactosylceramide sulfate / Gangliotriaosylceramide-II3 sulfate
- Luteolin 7-O-glucuronide / Luteolin 7-O-[beta-D-glucuronosyl-(1->2)-beta-D-glucuronide]
- N-Acetyl-beta-D-glucosaminide / 1,3-beta-D-Galactosyl-N-acetyl-D-glucosaminyl-R
- Methyl beta-D-galactoside / Methyl-2-alpha-L-fucopyranosyl-beta-D-galactoside
- N,6-O-Disulfo-D-glucosamine / 3-D-Glucuronosyl-N2,6-disulfo-beta-D-glucosamine
- Indole-3-acetyl-myo-inositol / Indol-3-ylacetyl-myo-inositol L-arabinoside
- Indole-3-acetyl-myo-inositol / 5-O-(Indol-3-ylacetyl-myo-inositol) D-galactoside
- Flavonol 3-O-beta-D-glucoside / Flavonol 3-O-beta-D-glucosyl-(1->2)-beta-D-glucoside
- Luteolin 7-O-beta-D-glucoside / Scolymoside
- Sarsasapogenin / Asparagoside A
- 1D-myo-Inositol 3-phosphate / 1-O-(2-Acetamido-2-deoxy-alpha-D-glucopyranosyl)-1D-myo-inositol 3-phosphate
- Flavanone 7-O-beta-D-glucoside / Flavanone 7-O-[alpha-L-rhamnosyl-(1->2)-beta-D-glucoside]
- Flavonol 3-O-D-xylosylglycoside / Flavonol 3-O-D-glycoside
- D-Galactosyl-(1->4)-beta-D-glucosyl-R / D-Galactosyl-(1->3)-beta-D-galactosyl-(1->4)-beta-D-glucosyl-R
- N-Acetyl-D-galactosamine 6-sulfate / 4-Deoxy-beta-D-gluc-4-enuronosyl-(1,3)-N-acetyl-D-galactosamine 6-sulfate
- Estradiol-17alpha 3-D-glucuronoside / 17alpha-(N-Acetyl-D-glucosaminyl)-estradiol 3-D-glucuronoside
- Etiocholanolone / Etiocholan-3alpha-ol-17-one 3-glucuronide
- 5-(D-Galactosyloxy)-L-lysine-procollagen / 1,2-D-Glucosyl-5-D-(galactosyloxy)-L-lysine-procollagen
- N-Acetyl-D-glucosaminyldiphosphodolichol / N,N'-Diacetylchitobiosyldiphosphodolichol
- N-Acetyl-beta-D-glucosaminyl-glycopeptide / beta-D-Galactosyl-1,4-N-acetyl-beta-D-glucosaminylglycopeptide
- alpha-D-Galactosyl-diphosphoundecaprenol / alpha-L-Rhamnosyl-(1->3)-alpha-D-galactosyl-diphosphoundecaprenol
- N,N'-Diacetylchitobiosyldiphosphodolichol / alpha-D-Mannosylchitobiosyldiphosphodolichol
- N,N'-Diacetylchitobiosyldiphosphodolichol / beta-D-Mannosyldiacetylchitobiosyldiphosphodolichol
- Apigenin 7-O-beta-D-glucoside / Apigenin 7-O-[beta-D-apiosyl-(1->2)-beta-D-glucoside]
- Apigenin 7-O-beta-D-glucoside / Apigenin 7-O-neohesperidoside
- alpha-L-Fucosyl-1,2-beta-D-galactoside / alpha-D-Galactosyl-(1,3)-[alpha-L-fucosyl-(1,2)]-D-galactoside
- alpha-L-Fucosyl-1,2-beta-D-galactoside / N-Acetyl-alpha-D-galactosaminyl-(1,3)-[alpha-L-fucosyl-(1,2)]-D-galactoside
- 1,3-beta-D-Galactosyl-N-acetyl-D-glucosaminyl-R / 1,3-beta-D-Galactosyl-(alpha-1,4-L-fucosyl)-N-acetyl-D-glucosaminyl-R
- Archaeal dolichyl N-acetyl-alpha-D-glucosaminyl phosphate / Archaeal dolichyl 3-O-(2,3-diacetamido-2,3-dideoxy-beta-D-glucuronsyl)-N-acetyl-alpha-D-glucosaminyl phosphate
- Nuatigenin / Nuatigenin 3beta-D-glucopyranoside
- DIMBOA / DIMBOA-glucoside
- alpha-D-Mannosyl-(1->4)-alpha-L-rhamnosyl-(1->3)-alpha-D-galactosyl-diphosphoundecaprenol / alpha-D-Abequosyl-(1->3)-alpha-D-mannosyl-(1->4)-alpha-L-rhamnosyl-(1->3)-alpha-D-galactosyl-diphosphoundecaprenol
- alpha-D-Mannosyl-(1->4)-alpha-L-rhamnosyl-(1->3)-alpha-D-galactosyl-diphosphoundecaprenol / alpha-L-Rhamnosyl-(1->3)-alpha-D-galactosyl-diphosphoundecaprenol
- GM3 / N-Acetyl-D-galactosaminyl-(N-acetylneuraminyl)-D-galactosyl-D-glucosylceramide
- GM3 / N-Acetyl-D-galactosaminyl-1,4-beta-N-acetylneuraminyl-2,3-alpha-D-galactosyl-1,4-beta-D-glucosylceramide
- D-Glucuronyl-N-acetyl-1,3-beta-D-galactosaminylproteoglycan / N-Acetyl-beta-D-galactosaminyl-1,4-beta-D-glucuronyl-N-acetyl-1,3-beta-D-galactosaminylproteoglycan
- 3-beta-D-Galactosyl-4-beta-D-galactosyl-O-beta-D-xylosylprotein / 3-beta-D-Glucuronosyl-3-beta-D-galactosyl-4-beta-D-galactosyl-O-beta-D-xylosylprotein
- N-Acetyl-beta-D-glucosaminyl-(1->3)-beta-D-galactosyl-(1->4)-beta-D-glucosyl-(1<->1)-ceramide / 1,3-beta-D-Galactosyl-N-acetyl-D-glucosaminyl-1,3-beta-D-galactosyl-1,4-D-glucosylceramide
- MurAc(oyl-L-Ala-D-gamma-Glu-L-Lys-D-Ala-D-Ala)-diphospho-undecaprenol / Undecaprenyl-diphospho-N-acetylmuramoyl-(N-acetylglucosamine)-L-alanyl-gamma-D-glutamyl-L-lysyl-D-alanyl-D-alanine
- 1,3-alpha-D-Mannosyl-1,2-alpha-D-mannosyl-1,2-alpha-D-mannosyl-D-mannose / 1,3-alpha-D-Mannosyl-(1,2-N-acetyl-alpha-D-glucosaminyl)-1,2-alpha-D-mannosyl-1,2-alpha-D-mannosyl-D-mannose
- N-Acetyl-beta-D-glucosaminyl-1,2-alpha-D-mannosyl-1,3-(R1)-beta-D-mannosyl-R2 / N-Acetyl-beta-D-glucosaminyl-1,4-(N-acetyl-beta-D-glucosaminyl-1,2)-alpha-D-mannosyl-1,3-beta-D-mannosyl-R
- N-Acetyl-D-galactosaminyl-(N-acetylneuraminyl)-D-galactosyl-D-glucosylceramide / D-Galactosyl-N-acetyl-D-galactosaminyl-(N-acetylneuraminyl)-D-galactosyl-D-glucosylceramide
- beta-D-Galactosyl-1,3-(N-acetyl-beta-D-glucosaminyl-1,6)-N-acetyl-D-galactosaminyl-R / N-Acetyl-beta-D-glucosaminyl-1,3-beta-D-galactosyl-1,3-(N-acetyl-beta-D-glucosaminyl-1,6)-N-acetyl-D-galactosaminyl-R
- 3-beta-D-Glucuronosyl-3-beta-D-galactosyl-4-beta-D-galactosyl-O-beta-D-xylosylprotein / alpha-N-Acetyl-D-glucosaminyl-(1->4)-beta-D-glucuronosyl-(1->3)-beta-D-galactosyl-(1->3)-beta-D-galactosyl-(1->4)-beta-D-xylosylproteoglycan
- N-Acetyl-beta-D-glucosaminyl-1,6-(N-acetyl-beta-D-glucosaminyl-1,2)-alpha-D-mannosyl-R / N-Acetyl-beta-D-glucosaminyl-1,6-(N-acetyl-beta-D-glucosaminyl-1,2)-(N-acetyl-beta-D-glucosaminyl-1,4)-alpha-D-mannosyl-R
- 1,3-beta-D-Galactosyl-N-acetyl-D-glucosaminyl-1,3-beta-D-galactosyl-1,4-D-glucosylceramide / Fuc-alpha1->2Gal-beta1->3GlcNAc-beta1->3Gal-beta1->4Glc-beta1-1'Cer
- alpha-D-Mannosyl-1,6-(N-acetyl-beta-D-glucosaminyl-1,2-alpha-D-mannosyl-1,3)-beta-D-mannosyl-R / N-Acetyl-beta-D-glucosaminyl-1,2-alpha-D-mannosyl-1,6-(N-acetyl-beta-D-glucosaminyl-1,2-alpha-D-mannosyl-1,3)-beta-D-mannosyl-R
- beta-D-Galactosyl-(1->4)-N-acetyl-beta-D-glucosaminyl-(1->3)-beta-D-galactosyl-(1->4)-beta-D-glucosyl-(1<->1)-ceramide / N-Acetyl-D-glucosaminyl-1,3-beta-D-galactosyl-1,4-N-acetyl-beta-D-glucosaminyl-1,3-beta-D-galactosyl-1,4-beta-D-glucosylceramide
- beta-D-Mannosyl-R / 4-(N-Acetyl-beta-D-glucosaminyl)-beta-D-mannosyl-R
- 6-(2-[N-Acetyl-beta-D-glucosaminyl]-alpha-D-mannosyl)-beta-D-mannosyl-R / 6-(alpha-D-Mannosyl)-beta-D-mannosyl-R
- Estriol / 16-Glucuronide-estriol
- 3-Keto-beta-D-galactose / 3-Ketolactose
- Isoquercitrin / Quercetin 3-O-[beta-D-xylosyl-(1->2)-beta-D-glucoside]
- Isoquercitrin / Quercetin 3-O-beta-D-glucosyl-(1->2)-beta-D-glucoside
- Rutin / Quercetin 3-(2G-xylosylrutinoside)
- beta-D-Mannosyldiacetylchitobiosyldiphosphodolichol / alpha-D-Mannosyl-beta-D-mannosyl-diacetylchitobiosyldiphosphodolichol
- Undecaprenyl-diphospho-N-acetylmuramoyl-(N-acetylglucosamine)-L-alanyl-gamma-D-glutamyl-L-lysyl-D-alanyl-D-alanine / [GlcNAc-(1->4)-Mur2Ac(oyl-L-Ala-g-D-Glu-L-Lys-D-Ala-D-Ala)]n-diphosphoundecaprenol
- Undecaprenyl-diphospho-N-acetylmuramoyl-L-alanyl-D-glutamyl-meso-2,6-diaminopimeloyl-D-alanyl-D-alanine / Undecaprenyl-diphospho-N-acetylmuramoyl-(N-acetylglucosamine)-L-alanyl-D-glutamyl-meso-2,6-diaminopimeloyl-D-alanyl-D-alanine
- Undecaprenyl-diphospho-N-acetylmuramoyl-(N-acetylglucosamine)-L-alanyl-D-glutamyl-meso-2,6-diaminopimeloyl-D-alanyl-D-alanine / [GlcNAc-(1->4)-Mur2Ac(oyl-L-Ala-g-D-Glu-A2pm-D-Ala-D-Ala)]n-diphosphoundecaprenol
- D-Glucosaminide / D-Glucosaminide
- Deoxyloganin / 7-Deoxyloganetin
- Zeaxanthin / Thermozeaxanthin
- Gal-alpha1->3(Fuc-alpha1->2)Gal-beta1->3GlcNAc-beta1->3LacCer / Fuc-alpha1->2Gal-beta1->3GlcNAc-beta1->3Gal-beta1->4Glc-beta1-1'Cer
- Fuc-alpha1->2Gal-beta1->3GlcNAc-beta1->3Gal-beta1->4Glc-beta1-1'Cer / Type A glycolipid
- GD3 / GD2
- GD2 / GD1b
- GA2 / GA1
- Codeine / Codeine-6-glucuronide
- Celloheptaose / Cellohexaose
- Cellohexaose / Cellopentaose
- 1,2-Diacyl-3-alpha-D-glucosyl-sn-glycerol / alpha-Kojibiosyldiacylglycerol
- 1,2-Diacyl-3-alpha-D-glucosyl-sn-glycerol / Galactosylglucosyldiacylglycerol
- Lacto-N-tetraose / Lacto-N-biose
- 3-O-alpha-Mycarosylerythronolide B / Erythromycin D
- 3-O-alpha-Mycarosylerythronolide B / Erythronolide B
- Vancomycin / Desvancosaminyl-vancomycin
- Deacetylipecoside / N-Deacetylipecoside aglycone
- Amaranthin / Betanin
- beta-Cryptoxanthin / Thermocryptoxanthin
- Cyanidin 3-O-glucoside / Cyanidin 3-O-sophoroside
- Cyanidin 3-O-glucoside / Cyanidin 3-O-(2-O-beta-D-glucuronosyl)-beta-D-glucoside
- Cyanidin 3-O-glucoside / Cyanidin 3-O-beta-D-sambubioside
- Cyanidin 3-O-galactoside / Cyanidin 3-O-(beta-D-xylosyl-(1->2)-beta-D-galactoside)
- Dioscin / Diosgenin
- Astragaloside III / Cycloastragenol-3-O-beta-D-xyloside
- Ginsenoside Rg1 / Ginsenoside F1
- Quillaic acid / Quillaic acid 3-O-beta-D-glucuronide
- Soyasapogenol B / Soyasapogenol B 3-O-D-glucuronide
- Soyasaponin I / Soyasaponin III
- Naringenin 7-O-beta-D-glucoside / Naringin
- Oleuropein / Oleuropein aglycone
- Neohesperidin / Hesperetin 7-O-glucoside
- Calicheamicin gamma(1)I / Calicheamicin alpha3(I)
- 7-Deoxyloganate / 7-Deoxyloganetate
- Avermectin B2b aglycone / Avermectin B2b monosaccharide
- Avermectin A2b aglycone / Avermectin A2b monosaccharide
- Avermectin B2b monosaccharide / Avermectin B2b
- Avermectin A2b monosaccharide / Avermectin A2b
- Avermectin B1b aglycone / Avermectin B1b monosaccharide
- Avermectin A1b aglycone / Avermectin A1b monosaccharide
- Avermectin B1b monosaccharide / Avermectin B1b
- Avermectin A1b monosaccharide / Avermectin A1b
- Avermectin B2a aglycone / Avermectin B2a monosaccharide
- Avermectin A2a aglycone / Avermectin A2a monosaccharide
- Avermectin B2a monosaccharide / Avermectin B2a
- Avermectin A2a monosaccharide / Avermectin A2a
- Avermectin B1a aglycone / Avermectin B1a monosaccharide
- Avermectin A1a aglycone / Avermectin A1a monosaccharide
- Avermectin B1a monosaccharide / Avermectin B1a
- Avermectin A1a monosaccharide / Avermectin A1a
- Oleandolide / L-Olivosyl-oleandolide
- 10-Deoxymethynolide / 10-Deoxymethymycin
- Narbonolide / Narbomycin
- Tylactone / 5-O-beta-D-Mycaminosyltylactone
- Validamycin A / Validoxylamine A
- Pelargonidin 3-O-glucoside / Pelargonidin 3-O-sophoroside
- Pelargonidin 3-O-glucoside / Pelargonidin 3-O-beta-D-sambubioside
- Delphinidin 3-O-glucoside / Delphinidin 3-O-sophoroside
- Delphinidin 3-O-glucoside / Delphinidin 3-O-beta-D-sambubioside
- Kaempferol 3-O-glucoside / Kaempferol 3-O-beta-D-glucosyl-(1->2)-beta-D-glucoside
- Premithramycin A1 / Premithramycin A2'
- Premithramycin A2' / Premithramycin A3'
- Premithramycin B / 3A-Deolivosylpremithramycin B
- Urdamycinone B / 100-1
- 100-1 / Urdamycin B
- 104-2 / 124-1
- 100-2 / Urdamycin G
- Urdamycin A / Urdamycin G
- Aklavinone / Aclacinomycin T
- epsilon-Rhodomycinone / Rhodomycin D
- epsilon-Rhodomycinone / epsilon-Rhodomycin T
- Kaempferol-3-O-galactoside / Kaempferol 3-O-beta-D-glucosylgalactoside
- Kaempferol 3-O-beta-D-glucosyl-(1->2)-beta-D-glucoside / Kaempferol 3-sophorotrioside
- Cyanidin 3-O-(6-O-malonyl-beta-D-glucoside) / Cyanidin-3-O-(6''-O-malonyl-2''-O-glucuronyl)glucoside
- Quercetin 3-O-beta-D-glucosyl-(1->2)-beta-D-glucoside / Quercetin 3-sophorotrioside
- Anthocyanidin 3-O-beta-D-glucoside / Anthocyanidin 3-O-beta-D-sambubioside
- Anthocyanidin 3-O-beta-D-glucoside / Anthocyanidin 3-O-sophoroside
- beta-D-Glucuronosyl-(1->4)-N-acetyl-alpha-D-glucosaminylproteoglycan / N-Acetyl-alpha-D-glucosaminyl-(1->4)-beta-D-glucuronosyl-(1->4)-N-acetyl-alpha-D-glucosaminylproteoglycan
- N-Acetyl-alpha-D-glucosaminyl-(1->4)-beta-D-glucuronosylproteoglycan / beta-D-Glucuronosyl-(1->4)-N-acetyl-alpha-D-glucosaminyl-(1->4)-beta-D-glucuronosylproteoglycan
- N-Acetyl-beta-D-galactosaminyl-(1->4)-beta-D-glucuronosylproteoglycan / beta-D-Glucuronosyl-(1->3)-N-acetyl-beta-D-galactosaminyl-(1->4)-beta-D-glucuronosylproteoglycan
- Flavonol 3-O-beta-D-glucosyl-(1->2)-beta-D-glucoside / Flavonol 3-O-beta-D-glucosyl-(1->2)-beta-D-glucosyl-(1->2)-beta-D-glucoside
- Mycinamicin VIII / Protomycinolide IV
- DIBOA / DIBOA-glucoside
- Thermozeaxanthin / Thermobiszeaxanthin
- Oleanolic acid / Oleanolate 3-O-beta-D-glucoside
- 1,4-beta-D-Mannooligosaccharide / Mannobiose
- cyclo-Dopa 5-O-glucoside / cyclo-Dopa-glucuronylglucoside
- Astragaloside IV / Brachyoside B
- 5-Ribosylparomamine / 2'''-N-Acetyl-6'''-deamino-6'''-hydroxyparomomycin II
- Aclacinomycin T / Aclacinomycin S
- Aclacinomycin S / Aclacinomycin N
- Landomycin D / Landomycin E
- Landomycin D / 8-D-Olivosyl-landomycin
- Landomycin E / Landomycin J
- Landomycin A / Landomycin B
- Landomycin B / Landomycin J
- Soyasapogenol B 3-O-D-glucuronide / Soyasaponin III
- 2-O-(alpha-D-Glucopyranosyl)-3-phospho-D-glycerate / 2-O-[2-O-(alpha-D-Mannopyranosyl)-alpha-D-glucopyranosyl]-3-phospho-D-glycerate
- D-GlcA-beta-(1->2)-D-Man-alpha-(1->3)-D-Glc-beta-(1->4)-D-Glc-alpha-1-diphospho-ditrans,octacis-undecaprenol / D-Man-alpha-(1->3)-D-Glc-beta-(1->4)-D-Glc-alpha-1-diphospho-ditrans,octacis-undecaprenol
- D-GlcA-beta-(1->2)-D-Man-alpha-(1->3)-D-Glc-beta-(1->4)-D-Glc-alpha-1-diphospho-ditrans,octacis-undecaprenol / D-Man-beta-(1->4)-GlcA-beta-(1->2)-D-Man-alpha-(1->3)-D-Glc-beta-(1->4)-D-Glc-alpha-1-diphospho-ditrans,octacis-undecaprenol
- D-Man-alpha-(1->3)-D-Glc-beta-(1->4)-D-Glc-alpha-1-diphospho-ditrans,octacis-undecaprenol / D-Glc-beta-(1->4)-Glc-alpha-1-diphospho-ditrans,octacis-undecaprenol
- beta-D-4-Deoxy-Delta4-GlcA-(1->4)-beta-D-Glc-(1->4)-alpha-L-Rha-(1->3)-D-Glc / beta-D-Glc-(1->4)-alpha-L-Rha-(1->3)-D-Glc
- 2'-Deamino-2'-hydroxyneamine / Kanamycin D
- 2'-Deamino-2'-hydroxyparomamine / Kanamycin X
- N-Acetyl-alpha-D-glucosaminyl-diphospho-trans,octacis-decaprenol / alpha-L-Rhamnopyranosyl-(1->3)-N-acetyl-alpha-D-glucosaminyl-diphospho-trans,octacis-decaprenol
- N,N'-Diacetyl-alpha-D-bacillosaminyldiphospho-tritrans,heptacis-undecaprenol / N-Acetyl-D-galactosaminyl-alpha-(1->3)-N,N'-diacetyl-alpha-D-bacillosaminyldiphospho-tritrans,heptacis-undecaprenol
- N-Acetyl-beta-D-mannosaminuronosyl-(1->4)-N-acetyl-alpha-D-glucosaminyl-diphospho-ditrans,octacis-undecaprenol / 4-Acetamido-4,6-dideoxy-alpha-D-galactosyl-(1->4)-N-acetyl-beta-D-mannosaminuronosyl-(1->4)-N-acetyl-alpha-D-glucosaminyl-diphospho-ditrans,octacis-undecaprenol
- beta-L-Arabinofuranosyl-(1->2)-beta-L-arabinofuranose / beta-L-Arabinofuranose
- beta-L-Arabinofuranosyl-(1->2)-beta-L-arabinofuranose / 4-O-(beta-L-Arabinofuranosyl-(1->2)-beta-L-arabinofuranosyl-(1->2)-beta-L-arabinofuranosyl)-(2S,4S)-4-hydroxyproline
- N-Acetyl-alpha-D-galactosaminyl-diphospho-ditrans,octacis-undecaprenol / alpha-D-GalNAc-(1->3)-alpha-D-GalNAc-diphospho-ditrans,octacis-undecaprenol
- alpha-D-GalNAc-(1->3)-alpha-D-GalNAc-diphospho-ditrans,octacis-undecaprenol / beta-D-Gal-(1->3)-alpha-D-GalNAc-(1->3)-alpha-D-GalNAc-diphospho-ditrans,octacis-undecaprenol
- beta-D-Gal-(1->3)-alpha-D-GalNAc-(1->3)-alpha-D-GalNAc-diphospho-ditrans,octacis-undecaprenol / alpha-L-Fuc-(1->2)-beta-D-Gal-(1->3)-alpha-D-GalNAc-(1->3)-alpha-D-GalNAc-diphospho-ditrans,octacis-undecaprenol
- alpha-L-Fuc-(1->2)-beta-D-Gal-(1->3)-alpha-D-GalNAc-(1->3)-alpha-D-GalNAc-diphospho-ditrans,octacis-undecaprenol / alpha-D-Gal-(1->3)-(alpha-L-Fuc-(1->2))-beta-D-Gal-(1->3)-alpha-D-GalNAc-(1->3)-alpha-D-GalNAc-diphospho-ditrans,octacis-undecaprenol
- 4-O-(beta-L-Arabinofuranosyl-(1->2)-beta-L-arabinofuranosyl-(1->2)-beta-L-arabinofuranosyl)-(2S,4S)-4-hydroxyproline / 4-O-(beta-L-Arabinofuranosyl)-(2S,4S)-4-hydroxyproline
- Protopanaxadiol / (20S)-Ginsenoside Rh2
- Protopanaxatriol / Ginsenoside Rh1
- Desvancosaminyl-vancomycin / Chloroorienticin B
- 3-O-(alpha-D-Mannosyl)-L-threonyl-[protein] / 3-O-[N-Acetyl-beta-D-glucosaminyl-(1->4)-alpha-D-mannosyl]-L-threonyl-[protein]
- 3-O-[N-Acetyl-beta-D-glucosaminyl-(1->4)-alpha-D-mannosyl]-L-threonyl-[protein] / 3-O-[N-Acetyl-beta-D-galactosaminyl-(1->3)-N-acetyl-beta-D-glucosaminyl-(1->4)-alpha-D-mannosyl]-L-threonyl-[protein]
- Ginsenoside Rd / Ginsenoside F2
- Ginsenoside Rg3 / (20S)-Ginsenoside Rh2
- Ginsenoside F2 / Ginsenoside C-K
- beta-1,2-Mannobiose / beta-1,2-Mannotriose
- Calicheamicinone / Calicheamicin T0
- Calicheamicin PsAg / Calicheamicin alpha1(I)
- 6-O-Methyldeacetylisoipecoside / 6-O-Methyl-N-deacetylisoipecoside aglycon
- 2-O-(6-O-Acyl-alpha-D-mannosyl)-6-O-alpha-D-mannosyl-1-phosphatidyl-1D-myo-inositol / 2-O-(6-O-Acyl-alpha-D-mannosyl)-1-phosphatidyl-1D-myo-inositol
- Mogrol / Mogroside IE
- Archaeal dolichyl beta-D-glucuronosyl-(1->4)-alpha-D-glucosyl phosphate / Archaeal dolichyl alpha-D-glucosyl phosphate
- Bis(myo-inositol) 1,3'-phosphate / 2-O-(beta-D-Mannosyl-(1->2)-beta-D-mannosyl)-bis(myo-inositol) 1,3'-phosphate
- Bis(myo-inositol) 1,3'-phosphate / 2-O-(beta-D-Mannosyl)-bis(myo-inositol) 1,3'-phosphate
- 2-O-(beta-D-Mannosyl-(1->2)-beta-D-mannosyl)-bis(myo-inositol) 1,3'-phosphate / 2-O-(beta-D-Mannosyl)-bis(myo-inositol) 1,3'-phosphate
- Quillaic acid 3-O-beta-D-glucuronide / Quillaic acid 3-O-beta-D-galactosyl-1,2-beta-D-glucuronide
- Quillaic acid 3-O-beta-D-galactosyl-1,2-beta-D-glucuronide / Quillaic acid 3-O-beta-D-xylosyl-1,3-(beta-D-galactosyl-1,2)-beta-D-glucuronide
- Quillaic acid 3-O-beta-D-galactosyl-1,2-beta-D-glucuronide / Quillaic acid 3-O-alpha-L-rhamnosyl-1,3-(beta-D-galactosyl-1,2)-beta-D-glucuronide
- Quillaic acid 3-O-beta-D-xylosyl-1,3-(beta-D-galactosyl-1,2)-beta-D-glucuronide-28-O-beta-D-fucoside / Quillaic acid 3-O-beta-D-xylosyl-1,3-(beta-D-galactosyl-1,2)-beta-D-glucuronide-28-O-alpha-L-rhamnosyl-1,2-beta-D-fucoside
- Quillaic acid 3-O-alpha-L-rhamnosyl-1,3-(beta-D-galactosyl-1,2)-beta-D-glucuronide-28-O-beta-D-fucoside / Quillaic acid 3-O-alpha-L-rhamnosyl-1,3-(beta-D-galactosyl-1,2)-beta-D-glucuronide-28-O-alpha-L-rhamnosyl-1,2-beta-D-fucoside
- Quillaic acid 3-O-beta-D-xylosyl-1,3-(beta-D-galactosyl-1,2)-beta-D-glucuronide-28-O-alpha-L-rhamnosyl-1,2-beta-D-fucoside / Quillaic acid 3-O-beta-D-xylosyl-1,3-(beta-D-galactosyl-1,2)-beta-D-glucuronide-28-O-beta-D-xylosyl-1,4-alpha-L-rhamnosyl-1,2-beta-D-fucoside
- Quillaic acid 3-O-alpha-L-rhamnosyl-1,3-(beta-D-galactosyl-1,2)-beta-D-glucuronide-28-O-alpha-L-rhamnosyl-1,2-beta-D-fucoside / Quillaic acid 3-O-alpha-L-rhamnosyl-1,3-(beta-D-galactosyl-1,2)-beta-D-glucuronide-28-O-beta-D-xylosyl-1,4-alpha-L-rhamnosyl-1,2-beta-D-fucoside
- Quillaic acid 3-O-beta-D-xylosyl-1,3-(beta-D-galactosyl-1,2)-beta-D-glucuronide-28-O-beta-D-xylosyl-1,4-alpha-L-rhamnosyl-1,2-beta-D-fucoside / Quillaic acid 3-O-beta-D-xylosyl-1,3-(beta-D-galactosyl-1,2)-beta-D-glucuronide-28-O-beta-D-xylosyl-1,3-beta-D-xylosyl-1,4-alpha-L-rhamnosyl-1,2-beta-D-fucoside
- Quillaic acid 3-O-beta-D-xylosyl-1,3-(beta-D-galactosyl-1,2)-beta-D-glucuronide-28-O-beta-D-xylosyl-1,4-alpha-L-rhamnosyl-1,2-beta-D-fucoside / Quillaic acid 3-O-beta-D-xylosyl-1,3-(beta-D-galactosyl-1,2)-beta-D-glucuronide-28-O-beta-D-apiosyl-1,3-beta-D-xylosyl-1,4-alpha-L-rhamnosyl-1,2-beta-D-fucoside
- Quillaic acid 3-O-alpha-L-rhamnosyl-1,3-(beta-D-galactosyl-1,2)-beta-D-glucuronide-28-O-beta-D-xylosyl-1,4-alpha-L-rhamnosyl-1,2-beta-D-fucoside / Quillaic acid 3-O-alpha-L-rhamnosyl-1,3-(beta-D-galactosyl-1,2)-beta-D-glucuronide-28-O-beta-D-xylosyl-1,3-beta-D-xylosyl-1,4-alpha-L-rhamnosyl-1,2-beta-D-fucoside
- Quillaic acid 3-O-alpha-L-rhamnosyl-1,3-(beta-D-galactosyl-1,2)-beta-D-glucuronide-28-O-beta-D-xylosyl-1,4-alpha-L-rhamnosyl-1,2-beta-D-fucoside / Quillaic acid 3-O-alpha-L-rhamnosyl-1,3-(beta-D-galactosyl-1,2)-beta-D-glucuronide-28-O-beta-D-apiosyl-1,3-beta-D-xylosyl-1,4-alpha-L-rhamnosyl-1,2-beta-D-fucoside
- 6-O-Methyl-N-deacetylipecoside / 6-O-Methyl-N-deacetylipecoside aglycone
- alpha-N-Acetylneuraminyl-(2->3)-beta-D-galactosyl-(1->4)-beta-D-glucosyl-R / N-Acetyl-beta-D-galactosaminyl-(1->4)-[alpha-N-acetylneuraminyl-(2->3)]-beta-D-galactosyl-(1->4)-beta-D-glucosyl-R
- Cycloastragenol / Brachyoside B
